Drug: Fluoroestradiol F18
KEGG drug D11829
Also called: Cerianna (TN)

[Properties]
- Formula: C18H23FO2
- Exact mass: 289.1707
- Mol weight: 290.3724

[Efficacy]
- Diagnostic

[Targets]
- NR3A (ESR)

[Pathways of the targets]
- Breast cancer (hsa05224)

[Classification]
- Anatomical Therapeutic Chemical (ATC) classification > V VARIOUS > V09 DIAGNOSTIC RADIOPHARMACEUTICALS > V09I TUMOUR DETECTION > V09IX Other diagnostic radiopharmaceuticals for tumour detection > V09IX11 Fluoroestradiol (18F)
- Target-based classification of drugs > Nuclear receptors > Estrogen like receptors > Estrogen receptor > NR3A (ESR)
- New drug approvals in the USA [br08319.html] > New molecular entities and new therapeutic biological products
- New drug approvals in the USA, Europe and Japan [br08328.html] > Approval dates by FDA, EMA and PMDA

[Comment]
- ATC code: V09IX11
- Product: D11829<US>

[Cross-references]
- CAS: 94153-53-4
